putrescine biosynthesis I (MetaCyc pathway; reactions matched in BKMS-react)

1. L-arginine = agmatine + CO2
   enzyme: ornithine decarboxylase (EC 4.1.1.17) [Homo sapiens ODC1; Mus musculus Odc1; Saccharomyces cerevisiae S288C SPE1; Escherichia coli K-12 speC, speF]; arginine decarboxylase (EC 4.1.1.19) [Escherichia coli K-12 adiA, speA; Arabidopsis thaliana ADC1, ADC2; Bacillus subtilis subsp. subtilis str. 168 speA]
   note: natural substrates
   ids: KEGG R00566; MetaCyc ARGDECARBOX-RXN; SABIO-RK 594; BRENDA BR279
2. agmatine + H2O = putrescine + urea
   enzyme: arginase (EC 3.5.3.1) [Homo sapiens ARG1, ARG2, AGMAT; Mus musculus Arg1, Arg2, Agmat; Saccharomyces cerevisiae S288C CAR1; Arabidopsis thaliana ARGAH1, ARGAH2; Bacillus subtilis subsp. subtilis str. 168 rocF]; agmatinase (EC 3.5.3.11) [Escherichia coli K-12 speB; Arabidopsis thaliana ARGAH1, ARGAH2; Bacillus subtilis subsp. subtilis str. 168 speB]
   note: natural substrates
   ids: KEGG R01157; MetaCyc AGMATIN-RXN; SABIO-RK 595; BRENDA BR26108
Gene names in square brackets are Swiss-Prot proteins with that EC number.